Relations of Homo sapiens NDUFAB1 in Recon X, through Pathway Commons
Pathway Commons derived these pairs by rule from the database's reactions. Any PMIDs belong to those reactions, and may not test the pair.

NDUFAB1 catalyses a step that follows the step catalysed by ABAT [PMID 2925663, 7721088, 8155713, 8269919, 8786138, 9417993 and 1 more]; ALDH1B1 [PMID 7180843, 10453733, 11047755, 19185523, 19185524]; ALDH2 [PMID 7180843, 10453733, 11047755, 19185523, 19185524]; ALDH3A2 [PMID 7180843, 10453733, 11047755, 19185523, 19185524]; ALDH7A1 [PMID 7180843, 10453733, 11047755, 19185523, 19185524]; ALDH9A1 [PMID 7180843, 10453733, 11047755, 19185523, 19185524]; CFAP410 [PMID 340460, 2115809, 2923620, 3338458, 7180843, 8401296 and 8 more]; COQ3 [PMID 1965190, 7180843, 7380842, 10777520, 11051212, 19185523 and 1 more]; ENTPD1 [PMID 3081514, 7180843, 19185523, 19185524]; ENTPD3 [PMID 3081514, 7180843, 19185523, 19185524]; ENTPD8 [PMID 3081514, 7180843, 19185523, 19185524]; LEFTY1 [PMID 3597357, 7180843, 9214289, 19185523, 19185524]; MARK1 [PMID 340460, 2115809, 2923620, 3338458, 7180843, 8401296 and 8 more]; PFKL [PMID 340460, 2115809, 2923620, 3338458, 7180843, 8401296 and 8 more]; PFKM [PMID 340460, 2115809, 2923620, 3338458, 7180843, 8401296 and 8 more]; PFKP [PMID 340460, 2115809, 2923620, 3338458, 7180843, 8401296 and 8 more]; PYCR1 [PMID 3597357, 7180843, 9214289, 19185523, 19185524]; PYCR2 [PMID 3597357, 7180843, 9214289, 19185523, 19185524]; PYCR3 [PMID 3597357, 7180843, 9214289, 19185523, 19185524]; VNN1 [PMID 7180843, 10453733, 11047755, 19185523, 19185524]; VNN2 [PMID 7180843, 10453733, 11047755, 19185523, 19185524]; VNN3P [PMID 7180843, 10453733, 11047755, 19185523, 19185524].
NDUFAB1 catalyses a step that precedes the step catalysed by ABAT [PMID 2925663, 7721088, 8155713, 8269919, 8786138, 9417993 and 1 more]; ALDH1B1 [PMID 7180843, 10453733, 11047755, 19185523, 19185524]; ALDH2 [PMID 7180843, 10453733, 11047755, 19185523, 19185524]; ALDH3A2 [PMID 7180843, 10453733, 11047755, 19185523, 19185524]; ALDH7A1 [PMID 7180843, 10453733, 11047755, 19185523, 19185524]; ALDH9A1 [PMID 7180843, 10453733, 11047755, 19185523, 19185524]; CFAP410 [PMID 340460, 2115809, 2923620, 3338458, 7180843, 8401296 and 8 more]; ENTPD1 [PMID 3081514, 7180843, 19185523, 19185524]; ENTPD3 [PMID 3081514, 7180843, 19185523, 19185524]; ENTPD8 [PMID 3081514, 7180843, 19185523, 19185524]; LEFTY1 [PMID 3597357, 7180843, 9214289, 19185523, 19185524]; MARK1 [PMID 340460, 2115809, 2923620, 3338458, 7180843, 8401296 and 8 more]; PFKL [PMID 340460, 2115809, 2923620, 3338458, 7180843, 8401296 and 8 more]; PFKM [PMID 340460, 2115809, 2923620, 3338458, 7180843, 8401296 and 8 more]; PFKP [PMID 340460, 2115809, 2923620, 3338458, 7180843, 8401296 and 8 more]; PYCR1 [PMID 3597357, 7180843, 9214289, 19185523, 19185524]; PYCR2 [PMID 3597357, 7180843, 9214289, 19185523, 19185524]; PYCR3 [PMID 3597357, 7180843, 9214289, 19185523, 19185524]; VNN1 [PMID 7180843, 10453733, 11047755, 19185523, 19185524]; VNN2 [PMID 7180843, 10453733, 11047755, 19185523, 19185524]; VNN3P [PMID 7180843, 10453733, 11047755, 19185523, 19185524].
NDUFAB1 controls consumption of 4-Aminobutanoate [PMID 2925663, 8155713, 8269919, 8786138, 9417993]; 4-ammoniobutanal [PMID 2925663, 8155713, 8269919, 8786138, 9417993]; coenzyme Q10 [PMID 7180843, 9878551, 11695836, 12231006, 12837546, 14741580 and 5 more].
NDUFAB1 controls production of 4-Aminobutanoate [PMID 2925663, 8155713, 8269919, 8786138, 9417993]; 4-ammoniobutanal [PMID 2925663, 8155713, 8269919, 8786138, 9417993]; ubiquinol-10 [PMID 7180843, 19185523, 19185524].
NDUFAB1 is in a complex with NDUFA1 [PMID 12611891, 14681455, 16756485, 16828051, 24344204, 30030361]; NDUFA10 [PMID 12611891, 14681455, 16756485, 16828051, 24344204, 30030361]; NDUFA11 [PMID 12611891, 14681455, 16756485, 16828051, 24344204, 30030361]; NDUFA12 [PMID 12611891, 14681455, 16756485, 16828051, 24344204, 30030361]; NDUFA13 [PMID 12611891, 14681455, 16756485, 16828051, 24344204, 30030361]; NDUFA2 [PMID 12611891, 14681455, 16756485, 16828051, 24344204, 30030361]; NDUFA3 [PMID 12611891, 14681455, 16756485, 16828051, 24344204, 30030361]; NDUFA4 [PMID 12611891, 15317750]; NDUFA5 [PMID 12611891, 14681455, 16756485, 16828051, 24344204, 30030361]; NDUFA6 [PMID 12611891, 14681455, 16756485, 16828051, 24344204, 30030361]; NDUFA7 [PMID 12611891, 14681455, 16756485, 16828051, 24344204, 30030361]; NDUFA8 [PMID 12611891, 14681455, 16756485, 16828051, 24344204, 30030361]; NDUFA9 [PMID 12611891, 14681455, 16756485, 16828051, 24344204, 30030361]; NDUFB1 [PMID 12611891, 14681455, 15317750, 16756485, 16828051, 24344204 and 1 more]; NDUFB10 [PMID 12611891, 14681455, 15317750, 16756485, 16828051, 24344204 and 1 more]; NDUFB2 [PMID 12611891, 14681455, 15317750, 16756485, 16828051, 24344204 and 1 more]; NDUFB3 [PMID 12611891, 14681455, 15317750, 16756485, 16828051, 24344204 and 1 more]; NDUFB4 [PMID 12611891, 14681455, 15317750, 16756485, 16828051, 24344204 and 1 more]; NDUFB5 [PMID 12611891, 14681455, 15317750, 16756485, 16828051, 24344204 and 1 more]; NDUFB6 [PMID 12611891, 14681455, 15317750, 16756485, 16828051, 24344204 and 1 more]; NDUFB7 [PMID 12611891, 14681455, 15317750, 16756485, 16828051, 24344204 and 1 more]; NDUFB8 [PMID 12611891, 14681455, 15317750, 16756485, 16828051, 24344204 and 1 more]; NDUFB9 [PMID 12611891, 14681455, 15317750, 16756485, 16828051, 24344204 and 1 more]; NDUFC1 [PMID 12611891, 14681455, 16756485, 16828051, 24344204, 30030361]; NDUFC2 [PMID 12611891, 14681455, 15317750, 16756485, 16828051, 24344204 and 1 more].
NDUFAB1 is in a complex with NDUFS1 [PMID 12611891, 14681455, 16756485, 16828051, 24344204, 30030361]; NDUFS2 [PMID 12611891, 14681455, 16756485, 16828051, 24344204, 30030361]; NDUFS3 [PMID 12611891, 14681455, 16756485, 16828051, 24344204, 30030361]; NDUFS4 [PMID 12611891, 14681455, 16756485, 16828051, 24344204, 30030361]; NDUFS5 [PMID 12611891, 14681455, 16756485, 16828051, 24344204, 30030361]; NDUFS6 [PMID 12611891, 14681455, 16756485, 16828051, 24344204, 30030361]; NDUFS7 [PMID 12611891, 14681455, 16756485, 16828051, 24344204, 30030361]; NDUFS8 [PMID 12611891, 14681455, 16756485, 16828051, 24344204, 30030361]; NDUFV1 [PMID 12611891, 14681455, 16756485, 16828051, 24344204, 30030361]; NDUFV2 [PMID 12611891, 14681455, 16756485, 16828051, 24344204, 30030361]; NDUFV3 [PMID 12611891, 14681455, 16756485, 16828051, 24344204, 30030361]; TUSC3.